A compound

## Properties
- Formula: C9H13NO
- Exact mass: 151.0997
- Mol weight: 151.2056

The compound described above: alpha-Methyl-m-tyramine
KEGG compound C11776
Also called: Gepefrine

## Cross-references
- CAS: 1075-61-2
- PubChem: 13940
- ChEBI: 10302
- NIKKAJI: J50.086K
